Scheme of (+)-nootkatone biosynthesis based on the MVA pathway in S
Metabolic engineering Saccharomyces cerevisiae for de novo production of the sesquiterpenoid (+)-nootkatone. Xiangfeng Meng, et al. Microb Cell Fact. 2020;19:21. PMC6998195, F1

Scheme of (+)-nootkatone biosynthesis based on the MVA pathway in S. cerevisiae. To increase the metabolic flux of the MVA pathway in S. cerevisiae, tHMG1 was overexpressed and the competitive ERG9 pathway was dynamically controlled by replacing its endogenous promoter with PHXT1. ERG20 was simultaneously fused with CnVS of C. nootkatensis and overexpressed to channel the metabolic flux to (+)-valencene production. The production of (+)-nootkatone was achieved by the overexpression of HPO, ATR1, and the indicated dehydrogenases

Possible Homo sapiens genes, matched automatically to the figure's text: IDI1, MSX2, FDFT1, AGTR1, SLC3A1, HBHR, GFER, AVP, ADH1A, ADH1B, ADH1C, ADH4, ADH5, ADH6, ADH7, ADHFE1
